Regulon: SO0193 regulon
Organism: Shewanella sp ANA-3
Source: RegPrecise 3
Regulator type: Transcription factor
Regulation mode: repressor
Size: 2 genes in 1 operons
Method: comparative genomics reconstruction; positions are relative to the first gene's start codon
Biological process: Fatty acid metabolism
Regulator family: TetR
Regulator locus tag: Shewana3_0172
Regulog: SO0193 - Shewanellaceae

Regulated operons:
- SO0193-lplT. Site: ATTTTGAACGTTGTTTTTTTA at -67 (score 5.1). Genes: SO0193 (Shewana3_0172): fatty acid metabolism/phospholipid synthesis transcriptional regulator, TetR family; lplT (Shewana3_0173): Lysophospholipid transporter LplT / 2-acylglycerophosphoethanolamine acyltransferase (EC 2.3.1.40) / Acyl-[acyl-carrier-protein] synthetase (EC 6.2.1.20).
